A drug

Properties:
  Formula: C22H21N7O3
  Exact mass: 431.1706
  Mol weight: 431.45

Efficacy:
  Phosphodiesterase inhibitor

Targets:
  PDE10A

Pathways of the targets:
  cAMP signaling pathway (hsa04024)

The drug described above: Gemlapodect (USAN/INN)
KEGG drug D13073

Classification:
  Target-based classification of drugs > Enzymes > Hydrolases (EC3) > Phosphodiesterases > PDE10A

Comment:
  Treatment of Tourette syndrome

Cross-references:
  CAS: 1380329-87-2
  PubChem: 507530388
